MNXR156746: Exchange of Dopamine 3-O-Glucuronide

Reaction: Dopamine-3-O-Glucuronide (MNXM744695) [side 1] = Dopamine-3-O-Glucuronide (MNXM744695) [side 2]
Mass and charge balanced. Transport between compartments.

The same reaction in each source database:
- BiGG EX_dopa3glcur_e (Exchange of Dopamine 3-O-Glucuronide): Dopamine-3-O-Glucuronide [model boundary] = Dopamine-3-O-Glucuronide [extracellular]
